An enzyme

[Reaction]
propene + NADH + H+ + O2 = 1,2-epoxypropane + NAD+ + H2O

[Reactions in KEGG]
Ethylene + Oxygen + NADH + H+ <=> Ethylene oxide + NAD+ + H2O (R05444)
Vinyl chloride + NADH + H+ + Oxygen <=> Chloroethylene oxide + NAD+ + H2O (R11901)
Propylene + NADH + H+ + Oxygen <=> (2R)-1,2-Epoxypropane + NAD+ + H2O (R05729)
Propylene + NADH + H+ + Oxygen <=> (S)-1,2-Epoxypropane + NAD+ + H2O (R05730)
Propylene + NADH + H+ + Oxygen <=> 1,2-Epoxypropane + NAD+ + H2O (R07194)

[Substrates]
propene; NADH; H+; O2

[Products]
1,2-epoxypropane; NAD+; H2O

[Pathways]
Chloroalkane and chloroalkene degradation (map00625)
Metabolic pathways (map01100)
Microbial metabolism in diverse environments (map01120)

The enzyme described above: alkene monooxygenase
EC 1.14.13.69
Class: Oxidoreductases > Acting on paired donors, with incorporation or reduction of molecular oxygen > With NADH or NADPH as one donor, and incorporation of one atom of oxygen into the other donor
Systematic name: alkene,NADH:oxygen oxidoreductase
Also called: alkene epoxygenase; etnABCD (gene names); amoABCDE (gene names)

[Comment]
This bacterial binuclear non-heme iron enzyme is a multicomponent enzyme complex comprising an oxygenase, a reductase, and a Rieske-type ferredoxin. The enzyme from the bacterium Xanthobacter sp. strain Py2 contains an additional small protein of unknown function that is essential for activity. In general, the enzyme oxygenates C2 to C6 aliphatic alkenes, although enzymes from different organisms show different substrate range. With propene as substrate, the stereospecificity of the epoxypropane formed is 95% (R) and 5% (S).

[Orthologs]
alkene monooxygenase gamma subunit (amoB, K22359)
alkene monooxygenase beta subunit (amoE, K22358)
alkene monooxygenase beta subunit (etnA, K22354)
alkene monooxygenase alpha subunit (etnC, K22353)
alkene monooxygenase alpha subunit (amoA, K22357)

[History]
EC 1.14.13.69 created 2001

[References]
Small FJ and Ensign SA. Alkene monooxygenase from Xanthobacter strain Py2. Purification and characterization of a four-component system central to the bacterial metabolism of aliphatic alkenes. J Biol Chem 272:24913-20 (1997) PMID:9312093
Gallagher SC et al. Alkene monooxygenase from Nocardia corallina B-276 is a member of the class of dinuclear iron proteins capable of stereospecific epoxygenation reactions. Eur J Biochem 247:635-41 (1997) PMID:9266707
Zhou NY et al. The alkene monooxygenase from Xanthobacter strain Py2 is closely related to aromatic monooxygenases and catalyzes aromatic monohydroxylation of benzene, toluene, and phenol. Appl Environ Microbiol 65:1589-95 (1999) PMID:10103255
Champreda V et al. Heterologous expression of alkene monooxygenase components from Xanthobacter autotrophicus Py2 and reconstitution of the active complex. FEMS Microbiol Lett 239:309-18 (2004) PMID:15476981
Champreda V et al. Alteration of the stereo- and regioselectivity of alkene monooxygenase based on coupling protein interactions. Appl Microbiol Biotechnol 71:840-7 (2006) PMID:16402171
